Linc00974 (long independently transcribed non-coding RNA 974)
Homo sapiens, OmniPath curated lncRNA targets

Targets, direction not stated (1):
- KRT19 (keratin 19): ncRDeathDB; PMID 25476897
